Organism: Homo sapiens
Source: CORUM
Cell line: in vitro
Purification: surface plasmon resonance
Reference: PMID 15131125

Subunits (2):
- ELANE (elastase, neutrophil expressed): Neutrophil elastase
- SERPINA1 (serpin family A member 1): Alpha-1-antitrypsin

Complex: ELANE-SERPINA1 complex
Synonyms: ELANE-PI complex; SERPINA1-ELA2 complex
Functions: protein processing; peptidase inhibitor complex
